Curated chemical-gene interactions, Comparative Toxicogenomics Database
Organism: Rodentia

The compound results in increased activity of protein:
- PPARA (PMID 15670589)

Compound: Dietary Fats (MeSH D004041)
